Ortholog: potassium channel
KEGG ortholog K21867
Symbol: AKT, KAT, GORK, SKOR

## Functional classification
  KEGG Orthology (KO) > Brite Hierarchies > Protein families: signaling and cellular processes > Transporters
  Transporters > Other transporters > Pores ion channels

## Genes in model organisms
  Arabidopsis thaliana (thale cress): SPIK, KT1, SKOR, KAT2, KT2/3, KT5, KAT3, GORK, KAT1
  Oryza sativa japonica (Japanese rice): 107276707, 107276718, 4325143, 4325560, AKT1, 4328864, 4335955, OsJ_18626, 4340653, 9271501

## Cross-references
  TC: 1.A.1.4

## References
  Sentenac H et al. Cloning and expression in yeast of a plant potassium ion transport system. Science 256:663-5 (1992) PMID:1585180
  Ache P et al. GORK, a delayed outward rectifier expressed in guard cells of Arabidopsis thaliana, is a K(+)-selective, K(+)-sensing ion channel. FEBS Lett 486:93-8 (2000) doi:10.1016/S0014-5793(00)02248-1
  Gaymard F et al. Identification and disruption of a plant shaker-like outward channel involved in K+ release into the xylem sap. Cell 94:647-55 (1998) PMID:9741629
  Cao Y et al. Multiple genes, tissue specificity, and expression-dependent modulationcontribute to the functional diversity of potassium channels in Arabidopsis thaliana. Plant Physiol 109:1093-106 (1995) PMID:8552711
  Pilot G et al. Guard cell inward K+ channel activity in arabidopsis involves expression of the twin channel subunits KAT1 and KAT2. J Biol Chem 276:3215-21 (2001) doi:10.1074/jbc.M007303200
  Anderson JA et al. Functional expression of a probable Arabidopsis thaliana potassium channel in Saccharomyces cerevisiae. Proc Natl Acad Sci U S A 89:3736-40 (1992) PMID:1570292
  Mouline K et al. Pollen tube development and competitive ability are impaired by disruption of a Shaker K(+) channel in Arabidopsis. Genes Dev 16:339-50 (2002) doi:10.1101/gad.213902
  Reintanz B et al. AtKC1, a silent Arabidopsis potassium channel alpha -subunit modulates root hair K+ influx. Proc Natl Acad Sci U S A 99:4079-84 (2002) doi:10.1073/pnas.052677799
